Relations of Homo sapiens ZNF23 in Comparative Toxicogenomics Database, through Pathway Commons
This database curates links between chemicals and genes. Its gene-to-gene pairs are inferred by rule, often only because both genes are linked to the same chemical, so the cited papers may not show a direct effect.

ZNF23 has its expression controlled by INS [PMID 28628672].
ZNF23 is affected by 3-isobutyl-1-methyl-7H-xanthine [PMID 28628672]; CGP 52608 [PMID 28238834]; CH-223191 [PMID 28655636]; acrolein [PMID 32699268]; acrylamide [PMID 32763439]; aflatoxin B1 [PMID 32234424]; alpha-pinene [PMID 32699268]; benzo[a]pyrene [PMID 27901495]; bisphenol F [PMID 28628672]; bortezomib [PMID 20977926]; cisplatin [PMID 21965783]; dexamethasone [PMID 28628672]; fonofos [PMID 22847954]; gallic acid [PMID 34408198]; geraniol [PMID 27683099]; gold molecular entity [PMID 34973136]; indometacin [PMID 28628672]; ozone [PMID 32699268]; parathion [PMID 22847954]; quercetin [PMID 21632981]; temozolomide [PMID 31758290]; terbufos [PMID 22847954]; volatile organic compound [PMID 32699268].
ZNF23 is in a complex with RORA.